Complex: Laminin-523 complex
Organism: Homo sapiens
Complex Portal accession: CPX-1784
Also called: LM-523; Laminin-15 complex
Assembly: Heterotrimer.

Major component of basment membranes which binds to cells via a high affinity, cell-surface receptor. Role in the attachment, migration and organization of cells into tissues during embryonic development by interacting with other extracellular matrix components.

Properties: Complex glycoprotein, consisting of three different polypeptide chains (alpha, beta, gamma), which are bound to each other by disulfide bonds into a cross-shaped molecule comprising one long and three short arms with globules at each end.

Gene Ontology: extracellular matrix structural constituent (GO:0005201); regulation of cell migration (GO:0030334); regulation of embryonic development (GO:0045995); regulation of cell adhesion (GO:0030155); laminin-15 complex (GO:1990340)

Components:
- LAMA5 (Laminin subunit alpha-5, UniProt O15230), 1 copy
- LAMB2 (Laminin subunit beta-2, UniProt P55268), 1 copy
- LAMC3 (Laminin subunit gamma-3, UniProt Q9Y6N6), 1 copy

Evidence: biological system reconstruction evidence based on inference from background scientific knowledge used in manual assertion (ECO:0005547)
References: PMID 17453709